Defining and targeting patterns of T cell dysfunction in inborn errors of immunity
Defining and targeting patterns of T cell dysfunction in inborn errors of immunity. Jose S. Campos, et al. Front Immunol. 2022;13:932715. PMC9516113, F1

Canonical three-signal activation model for T cells. Activation is dependent on integration of three signals: 1) recognition by the T-cell receptor (TCR) of an antigen presented as a peptide by the major histocompatibility complex (pMHC) on antigen-presenting cells (APCs); 2) costimulation, which lowers the stimulation threshold of naïve T cells, prevents anergy, and enhances cytokine production; and 3) cytokine signaling along the JAK-STAT pathway, which amplifies the clonal expansion, survival, and differentiation of T cells. These converging cellular signaling cascades influence the activation and differentiation status of T lymphocytes, in this case, CD8+ T cells. Adapted from “Three Signals Required for T cell Activation”, by BioRender.com (2022). Retrieved from https://app.biorender.com/biorender-templates/t-5f7c7b883b9a9000abcf98e4-three-signals-required-for-t-cell-activation.

Text mining of the figure suggests these Homo sapiens genes: ZAP70, CD86, CD80, MTOR, CD28
